Complex: H2A-H2B-TDIF2-PCNA complex
Species: Homo sapiens
Database: CORUM
Description: TdIF2 takes H2A/H2B away from the core histone in the presence of PCNA to form aH2A-H2B-TdIF2-PCNA complex, indicating that TdIF2 functions as a chromatin remodeling protein.
Functions: DNA binding; nucleus; chromatin remodeling
Cell line: in vitro
Purification: coimmunoprecipitation
Reference: PMID 12786946

Subunits (4):
- H2BC21 (H2B clustered histone 21): Histone H2B type 2-E
- PCNA (proliferating cell nuclear antigen): Proliferating cell nuclear antigen
- DNTTIP2 (deoxynucleotidyltransferase terminal interacting protein 2): Deoxynucleotidyltransferase terminal-interacting protein 2
- H2AC20 (H2A clustered histone 20): Histone H2A type 2-C
